Strengths and Weaknesses of Cell Synchronization Protocols Based on Inhibition of DNA Synthesis
Strengths and Weaknesses of Cell Synchronization Protocols Based on Inhibition of DNA Synthesis. Anna Ligasová, et al. Int J Mol Sci. 2021 Oct;22(19):10759. PMC8509769, F4

Simplified scheme of dTTP production by de novo synthesis or the salvage pathway.

Possible Mus musculus genes, matched automatically to the figure's text: oh, thf, Dhfr
